A KEGG ortholog group

Pathways
* RNA polymerase (map03020)
* Nucleotide excision repair (map03420)
* Huntington disease (map05016)

Functional classification
* KEGG Orthology (KO) > Brite Hierarchies > Protein families: genetic information processing > Transcription machinery
* KEGG Orthology (KO) > Brite Hierarchies > Protein families: genetic information processing > DNA repair and recombination proteins
* Enzymes > 2. Transferases > 2.7  Transferring phosphorus-containing groups > 2.7.7  Nucleotidyltransferases > 2.7.7.6  DNA-directed RNA polymerase
* Transcription machinery > Eukaryotic type > RNA polymerase II system > RNA polymerase II > Core subunits
* DNA repair and recombination proteins > Eukaryotic type > SSBR (single strand breaks repair) > NER (nucleotide excision repair) > TCR (transcription coupled repair) factors > DNA-directed RNA polymerase II complex
* RNA polymerases [br01611.html] > RNA polymerases in prokaryotes and eukaryotes

Name of this ortholog: DNA-directed RNA polymerase II subunit RPB2
KEGG ortholog K03010
Symbol: RPB2, POLR2B
EC: 2.7.7.6

Genes in model organisms
* Homo sapiens (human): POLR2B
* Mus musculus (house mouse): Polr2b
* Drosophila melanogaster (fruit fly): Polr2B
* Caenorhabditis elegans (nematode): rpb-2
* Saccharomyces cerevisiae (budding yeast): RPB2
* Arabidopsis thaliana (thale cress): NRPB2
* Rattus norvegicus (rat): Polr2b
* Danio rerio (zebrafish): polr2b
* Schizosaccharomyces pombe (fission yeast): rpb2
* Oryza sativa japonica (Japanese rice): 4333571

Cross-references
* COG: COG0085
* GO: 0003899

References
* Kershnar E et al. Immunoaffinity purification and functional characterization of human transcription factor IIH and RNA polymerase II from clonal cell lines that conditionally express epitope-tagged subunits of the multiprotein complexes. J Biol Chem 273:34444-53 (1998) PMID:9852112
